Organism: Lactobacillus acidophilus NCFM
Source: RegPrecise 3
Regulator type: Transcription factor
Regulation mode: repressor
Size: 3 genes in 3 operons
Method: comparative genomics reconstruction; positions are relative to the first gene's start codon

Regulated operons:
- ackA. Site: TTGTGAAATATATAACTA at -41 (score 5.4). Genes: ackA (LBA0463): Acetate kinase (EC 2.7.2.1).
- ldh. Site: TTGTTAAAATTATCACTA at -40 (score 5.4). Genes: ldh (LBA0271): L-lactate dehydrogenase (EC 1.1.1.27).
- adhE. Site: TTGTAAATTAGTTCACAA at -45 (score 5.5). Genes: adhE (LBA0461): Alcohol dehydrogenase (EC 1.1.1.1), Fe-dependent; Acetaldehyde dehydrogenase (EC 1.2.1.10).

Regulon: Rex regulon
Biological process: Energy metabolism
Effector: NADH
Regulator family: Rex
Regulator locus tag: LBA0398
Regulog: Rex - Lactobacillaceae
